Caption: The adenosine deaminase (ADA) metabolism. ADA is an enzyme of the purine salvage pathway, which catalyzes the irreversible deamination of adenosine and 2′-deoxyadenosine into inosine and 2′-deoxyinosine, respectively. Most adenosine derives from endogenous breakdown of ATP and degradation of RNA, or is taken up exogenously by ubiquitously expressed nucleoside transporters. Unlike adenosine, 2′-deoxyadenosine is formed by DNA degradation is predominantly catabolized by ADA. Further conversion of inosine nucleoside leads to hypoxanthine, which can either enter a non-reversible pathway to uric acid or salvaged back into other mononucleosides. In the absence of ADA, the presence of these alternative “bypass” pathways results in normal concentrations of the catabolic products of the enzyme reaction in patients with ADA-SCID. Conversely, the levels of ADA substrates, adenosine and 2′-deoxyadenosine, are not only found in increased amounts in extracellular body fluids, but they also “spill over” into additional pathways normally only minimally utilized, thus contributing to the pathogenic mechanisms of the disease.
Paper: Autoimmune Dysregulation and Purine Metabolism in Adenosine Deaminase Deficiency. Aisha Vanessa Sauer, et al. Front Immunol. 2012;3:265. PMC3427915, F1
Pathway figure: The adenosine deaminase (ADA) metabolism
